phenylalanine biosynthesis

Organism: Saccharomyces cerevisiae S288C
Source: YeastPathways SGD 22.5

Identifier: PWY3O-4153
Synonyms: phesyn; phenylalanine biosynthesis I
Pathway class: L-phenylalanine Biosynthesis
Part of: superpathway of aromatic amino acid biosynthesis; superpathway of chorismate metabolism
Linked pathways: chorismate -> chorismate biosynthesis
Evidence: author statement
References: PMID 9642265, 9491082, 9491083, 1943992

Summary:
Biosynthesis of the aromatic amino acids phenylalanine, tyrosine, and tryptophan proceeds via a common pathway to chorismate, at which point the pathway branches [PMID 1943992]. One branch proceeds to phenylalanine and tyrosine, and the other to tryptophan. The phenylalanine and tyrosine branch has one reaction in common, rearrangement of chorismate to prephenate, at which point, the pathway branches again to either phenylalanine or tyrosine [PMID 1943992]). S. cerevisiae, similar to E. coli, synthesize phenylalanine and tyrosine via the intermediate 4-hydroxyphenylpyruvate and phenylpyruvate, respectively, while some other organisms synthesize them via arogenate [PMID 1943992].

Aromatic amino acid biosynthesis in S. cerevisiae is controlled by a combination of feedback inhibition, activation of enzyme activity, and regulation of enzyme synthesis [PMID 1943992]. The carbon flow through the pathways is regulated primarily at the initial step and the branching points by the terminal end-products. The initial step of chorismate biosynthesis can be catalyzed by two isoenzymes Aro3p or Aro4p, whereby Aro3p is inhibited by phenylalanine, and Aro4p by tyrosine [PMID 1943992]. The first step in the phenylalanine-tyrosine branch is feedback inhibited by tyrosine and activated by tryptophan [PMID 1943992]. The transcriptional activator GCN4 regulates most of the genes encoding for the aromatic amino acid biosynthetic enzymes; however, no GCN4 regulation was found for ARO7 of the phenylalanine and tyrosine and branch, TYR1 of the tyrosine branch, or TRP1 of the tryptophan branch [PMID 1943992].

Reaction steps:
1. chorismate => prephenate (EC 5.4.99.5; CHORISMATEMUT-RXN)
   enzyme: chorismate mutase, encoded by ARO7 (YPR060C)
2. H+ + prephenate => keto-phenylpyruvate + H2O + CO2 (EC 4.2.1.51; PREPHENATEDEHYDRAT-RXN)
   enzyme: prephenate dehydratase, encoded by PHA2 (YNL316C)
3. keto-phenylpyruvate + L-glutamate <=> L-phenylalanine + 2-oxoglutarate (EC 2.6.1.1, 2.6.1.57, 2.6.1.27; RXN-10814)
   enzyme: L-phenylalanine:2-oxoglutarate aminotransferase, encoded by ARO8 (YGL202W); cofactors: pyridoxal 5'-phosphate; evidence: experimental, PMID 9491082
4. keto-phenylpyruvate + L-alanine <=> L-phenylalanine + pyruvate (EC 2.6.1.58; 2.6.1.58-RXN)
   enzyme: L-phenylalanine:pyruvate aminotransferase, encoded by ARO9 (YHR137W); evidence: experimental, PMID 6763508
   follows step 2

Genes (4): ARO7, PHA2, ARO8, ARO9
